OptFlux repository model iVS941: Nucleotide interconversion
Organism: Methanosarcina acetivorans C2A
1 reaction and 1 gene.
The model file names no subsystems; reactions are grouped by the subsystem or pathway that their identifiers have in BiGG, VMH, KEGG or MetaCyc, so a group may be only a fragment of its pathway.

reaction | equation | compartment | EC | gene rule | PMID
URIDK1: uridylate kinase UMP | ATP + UMP => ADP + UDP | cytosol | - | pyrH [MA0372] | -